MNXR170965: reaction in the MetaNetX namespace

Reaction: CMP + H(+) + a ganglioside GT1balpha = CMP-N-acetyl-beta-neuraminate + a ganglioside GD1b
Mass and charge balanced.
Compounds:
- CMP (MNXM1103302; chebi:60377), C9H12N3O8P, charge -2, SMILES NC1=NC(=O)N([C@@H]2O[C@H](COP(=O)([O-])[O-])[C@@H](O)[C@H]2O)C=C1
- H(+) (MNXM1; mnx:PROTON), H, charge 1, SMILES [H+]
- a ganglioside GT1balpha (MNXM742801; chebi:142069), C63H98N5O47*2, charge -3, SMILES [*]C(=O)N[C@@H](CO[C@@H]1O[C@H](CO)[C@@H](O[C@@H]2O[C@H](CO)[C@H](O[C@@H]3O[C@H](CO[C@]4(C(=O)[O-])C[C@H](O)[C@@H](NC(C)=O)[C@H]([C@H](O)[C@H](O)CO)O4)[C@H](O)[C@H](O[C@@H]4O[C@H](CO)[C@H](O)[C@H](O)[C@H]4O)[C@H]3NC(C)=O)[C@H](O[C@]3(C(=O)[O-])C[C@H](O)[C@@H](NC(C)=O)[C@H]([C@H](O)[C@@H](CO)O[C@]4(C(=O)[O-])C[C@H](O)[C@@H](NC(C)=O)[C@H]([C@H](O)[C@H](O)CO)O4)O3)[C@H]2O)[C@H](O)[C@H]1O)[C@@H]([*])O
- CMP-N-acetyl-beta-neuraminate (MNXM1103953; chebi:57812), C20H29N4O16P, charge -2, SMILES CC(=O)N[C@H]1[C@H]([C@H](O)[C@H](O)CO)O[C@](OP(=O)([O-])OC[C@H]2O[C@@H](N3C=CC(N)=NC3=O)[C@H](O)[C@@H]2O)(C(=O)[O-])C[C@@H]1O
- a ganglioside GD1b (MNXM152664; chebi:82939), C52H82N4O39*2, charge -2, SMILES [*]C(=O)N[C@@H](CO[C@@H]1O[C@H](CO)[C@@H](O[C@@H]2O[C@H](CO)[C@H](O[C@@H]3O[C@H](CO)[C@H](O)[C@H](O[C@@H]4O[C@H](CO)[C@H](O)[C@H](O)[C@H]4O)[C@H]3NC(C)=O)[C@H](O[C@]3(C(=O)[O-])C[C@H](O)[C@@H](NC(C)=O)[C@H]([C@H](O)[C@@H](CO)O[C@]4(C(=O)[O-])C[C@H](O)[C@@H](NC(C)=O)[C@H]([C@H](O)[C@H](O)CO)O4)O3)[C@H]2O)[C@H](O)[C@H]1O)[C@@H]([*])O

The same reaction in each source database:
- Rhea 57656: a ganglioside GD1b + CMP-N-acetyl-beta-neuraminate = a ganglioside GT1balpha + CMP + H(+)
